Enzyme: anthocyanin 5-(6'''-hydroxycinnamoyltransferase)
EC 2.3.1.153
Class: Transferases > Acyltransferases > Transferring groups other than aminoacyl groups
Systematic name: 4-hydroxycinnamoyl-CoA:anthocyanidin 3,5-di-O-beta-D-glucoside 5-O-glucoside-6'''-O-4-hydroxycinnamoyltransferase

Reaction
  4-hydroxycinnamoyl-CoA + an anthocyanidin 3,5-di-O-beta-D-glucoside = CoA + anthocyanidin 3-O-beta-D-glucoside 5-O-beta-D-(6-O-4-hydroxycinnamoylglucoside)

Reactions in KEGG
  Pelargonin + Caffeoyl-CoA <=> Pelargonidin 3-glucoside 5-caffeoylglucoside + CoA (R07930)
  Cyanidin 3,5-O-diglucoside + Caffeoyl-CoA <=> Cyanidin 3-glucoside 5-caffeoylglucoside + CoA (R07931)
  Delphinidin 3,5-diglucoside + Caffeoyl-CoA <=> Delphinidin 3-glucoside 5-caffoyl-glucoside + CoA (R07944)
  p-Coumaroyl-CoA + Anthocyanidin-3,5-diglucoside <=> CoA + Anthocyanidin 3-glucoside-5-hydroxycinnamoylglucoside (R05163)
  Pelargonin + p-Coumaroyl-CoA <=> Pelargonidin 3-O-beta-D-glucoside 5-O-(6-coumaroyl-beta-D-glucoside) + CoA (R07880)
  Cyanidin 3,5-O-diglucoside + p-Coumaroyl-CoA <=> Cyanidin 3-O-beta-D-glucoside 5-O-(6-coumaroyl-beta-D-glucoside) + CoA (R07882)
  Delphinidin 3,5-diglucoside + p-Coumaroyl-CoA <=> Delphinidin 3-O-beta-D-glucoside 5-O-(6-coumaroyl-beta-D-glucoside) + CoA (R07883)

Substrates
  4-hydroxycinnamoyl-CoA; anthocyanidin 3,5-di-O-beta-D-glucoside

Products
  CoA; anthocyanidin 3-O-beta-D-glucoside 5-O-beta-D-(6-O-4-hydroxycinnamoylglucoside)

Pathways
  Anthocyanin biosynthesis (map00942)
  Biosynthesis of secondary metabolites (map01110)

Comment
  Isolated from the plant Gentiana triflora. Transfers the hydroxycinnamoyl group only to the C-5 glucoside of anthocyanin. Caffeoyl-CoA, but not malonyl-CoA, can substitute as an acyl donor.

Orthologs
  anthocyanin 5-aromatic acyltransferase (K12936)

History
  EC 2.3.1.153 created 1999, modified 2013

References
  Fujiwara H et al. Anthocyanin 5-aromatic acyltransferase from Gentiana triflora. Purification, characterization and its role in anthocyanin biosynthesis. Eur J Biochem 249:45-51 (1997) PMID:9363752
  Fujiwara H et al. cDNA cloning, gene expression and subcellular localization of anthocyanin 5-aromatic acyltransferase from Gentiana triflora. Plant J 16:421-31 (1998) PMID:9881162
